Reaction: H2O + t-Butyloxycarbonyl-Gln-Ala-Arg-4-methylcoumarin-7-ylamide <-> t-Butyloxycarbonyl-Gln-Ala-Arg + 7-Amino-4-methylcoumarin (SABIO-RK)

Dermatophagoides pteronyssinus: Serine endopeptidases (EC 3.4.21).
  H2O + t-Butyloxycarbonyl-Gln-Ala-Arg-4-methylcoumarin-7-ylamide => t-Butyloxycarbonyl-Gln-Ala-Arg + 7-Amino-4-methylcoumarin; recombinant; pH 8.5, 37 °C; concentration(unknown compound) 3.25e-10 M, kcat/Km(t-Butyloxycarbonyl-Gln-Ala-Arg-4-methylcoumarin-7-ylamide) 8.9e-05 ± 7e-06 M^-1 s^-1, Km(t-Butyloxycarbonyl-Gln-Ala-Arg-4-methylcoumarin-7-ylamide) 1.4e-05 ± 1e-06 M, concentration(t-Butyloxycarbonyl-Gln-Ala-Arg-4-methylcoumarin-7-ylamide) 0 to 0.0003 M, kcat 12.4 ± 0.2 s^-1
  H2O + t-Butyloxycarbonyl-Gln-Ala-Arg-4-methylcoumarin-7-ylamide => 7-Amino-4-methylcoumarin + t-Butyloxycarbonyl-Gln-Ala-Arg; recombinant; pH 8.5, 37 °C; Km(t-Butyloxycarbonyl-Gln-Ala-Arg-4-methylcoumarin-7-ylamide) 3.3e-05 ± 3e-06 M, concentration(unknown compound) 3.25e-10 M, concentration(t-Butyloxycarbonyl-Gln-Ala-Arg-4-methylcoumarin-7-ylamide) 0 to 0.0003 M, kcat/Km(t-Butyloxycarbonyl-Gln-Ala-Arg-4-methylcoumarin-7-ylamide) 2.6e-05 ± 2e-06 M^-1 s^-1, kcat 8.6 ± 0.2 s^-1
Homo sapiens: Serine endopeptidases (EC 3.4.21), TMPRSS2 (O15393). Source: Camostat mesylate inhibits SARS-CoV-2 activation by TMPRSS2-related proteases and its metabolite GBPA exerts antiviral activity (PMID 32793911).
  H2O + t-Butyloxycarbonyl-Gln-Ala-Arg-4-methylcoumarin-7-ylamide => t-Butyloxycarbonyl-Gln-Ala-Arg + 7-Amino-4-methylcoumarin; inhibited by Camostat mesylate
  H2O + t-Butyloxycarbonyl-Gln-Ala-Arg-4-methylcoumarin-7-ylamide => 7-Amino-4-methylcoumarin + t-Butyloxycarbonyl-Gln-Ala-Arg; inhibited by 2-(4-((4-Guanidinobenzoyl)oxy)phenyl)acetic acid methanesulfonate